Protein: MAPKAPK5 (MAPK activated protein kinase 5)
Organism: Homo sapiens
Source: PhosphoSitePlus regulatory sites
Protein type: EC 2.7.11.1; KINASE; Kinase, protein; Protein kinase, CAMK; Protein kinase, Ser/Thr (non-receptor); Tumor suppressor
UniProt: Q8IW41

Modified sites with a known effect (5):
- S115 phosphorylation: GELFHRIsQHRHFTE | domain Pkinase | function: intracellular localization | process: cytoskeletal reorganization | note: S115D mutant causes F-actin rearrangments; S115A mutant reduced the ability of MAPKAPK5 to activate p53-mediated transcription | PMID 20734105
- S160 phosphorylation: NLLFKDNsLDAPVKL | domain Pkinase | function: enzymatic activity, induced | PMID 35064619
- T182 phosphorylation: IDQGDLMtPQFTPYY | domain Pkinase | function: enzymatic activity, induced | process: cell growth, altered | PMID 17254968; 20734105
- S354 phosphorylation: VSLKPLHsVNNPILR | function: enzymatic activity, induced | process: carcinogenesis, induced; cell motility, induced | PMID 35064619
- S386 phosphorylation: HENGAEDsNVALEKL | function: enzymatic activity, induced | PMID 35064619
